4,4'-butylidenebis(6-t-butyl-m-cresol)
Cricetulus griseus, Comparative Toxicogenomics Database, MeSH C534288

Interactions in context:
- 4,4'-butylidenebis(6-t-butyl-m-cresol) binds to and results in decreased activity of AR protein (PMID 18310895)
